hsa-miR-483-3p
Homo sapiens, DIANA-TarBase

Experimentally supported targets (60):
ABCC5, ABI2, ACIN1, AKAP17A, AKR1A1, ANKRD10, ANKRD46, APP, BDP1, CBX7, CHGA, CNOT2, COPS8, CTNNAL1, DDX6, DENND2C, FAM76B, FUS, GATM, GP2, HBG2, HCFC1, IFI35, IGF2, IL17RA,
KIF3B, KLHL42, LENG1, LHFPL2, LIPE, MAP3K20, MAT2A, MBOAT2, MDM4, METTL3, NOTCH2, PAIP2B, PGM3, PHF3, PKDCC, PKNOX1, RFWD3, RNF4, SLC30A5, SLC4A8, SMAD4, SON, SURF4, TCAIM, THSD7A,
TNFSF4, TRIO, TSLIG3B, YY1AP1, ZBTB10, ZBTB34, ZDHHC9, ZNF66, ZNF805, ZNF860
